NFRKB: pathway-derived functional interactions
Reactome functional interaction network. Organism: Homo sapiens.

- NFRKB acts on [activation] CETN2, COPS2, COPS3, COPS4, COPS5, COPS6, COPS7A, COPS7B, COPS8, CUL4A, CUL4B, DDB1, DDB2, GPS1, RAD23B, RBX1, XPC.
- NFRKB is functionally linked, without direction, to [same complex, shared input] UCHL5.
- NFRKB is functionally linked, without direction, to [same complex] ACTB, ACTL6A, ACTR5, ACTR8, INO80, INO80B, INO80C, INO80D, INO80E, MCRS1, RUVBL1, TFPT, YY1.